# RXRB
Organism: Homo sapiens
Protein name: Retinoic acid receptor RXR-beta

Ligands in cell-cell communication lists:
1. 9-cis-Retinoic acid: listed by MEBOCOST, MetaLinksDB; metabolite nuclear receptor; metabolite binding; score 975; metabolite activation
2. all-trans-Retinoic acid: listed by MEBOCOST, MetaLinksDB; metabolite nuclear receptor; metabolite activation; metabolite binding; score 936
3. 13-cis-Retinoic acid: listed by MEBOCOST; metabolite nuclear receptor
4. 17-Epiestriol: listed by MetaLinksDB; metabolite binding; score 393
5. 17-Hydroxyprogesterone: listed by MetaLinksDB; metabolite binding; score 443
6. 17a-Ethynylestradiol: listed by MetaLinksDB; metabolite binding; score 230
7. 5b-Dihydrotestosterone: listed by MetaLinksDB; metabolite binding; score 212
8. Acitretin: listed by MetaLinksDB; metabolite binding; score 800; metabolite activation
9. Adapalene: listed by MetaLinksDB; metabolite binding; score 800; metabolite activation
10. Aldosterone: listed by MetaLinksDB; metabolite binding; score 407
11. Androstanedione: listed by MetaLinksDB; metabolite binding; score 290
12. Androstenedione: listed by MetaLinksDB; metabolite binding; score 284
13. Androstenol: listed by MetaLinksDB; metabolite binding; score 501; score 500
14. Bexarotene: listed by MetaLinksDB; metabolite binding; score 957; metabolite activation
15. Budesonide: listed by MetaLinksDB; metabolite binding; score 322
16. Calcitriol: listed by MetaLinksDB; metabolite binding; score 558
17. Chloride ion: listed by MetaLinksDB; metabolite binding; score 800
18. Cholic acid: listed by MetaLinksDB; metabolite binding; score 388
19. Crustecdysone: listed by MetaLinksDB; metabolite binding; score 334
20. Danazol: listed by MetaLinksDB; metabolite binding; score 347
21. Desoximetasone: listed by MetaLinksDB; metabolite binding; score 389
22. Dexamethasone: listed by MetaLinksDB; metabolite binding; score 300
23. Dihydrotestosterone: listed by MetaLinksDB; metabolite binding; score 436
24. Epitestosterone: listed by MetaLinksDB; metabolite binding; score 291
25. Estradiol: listed by MetaLinksDB; metabolite binding; score 397
26. Ethynodiol Diacetate: listed by MetaLinksDB; metabolite binding; score 351
27. Flunisolide: listed by MetaLinksDB; metabolite binding; score 294
28. Fluocinonide: listed by MetaLinksDB; metabolite binding; score 437
29. Fluorometholone: listed by MetaLinksDB; metabolite binding; score 249
30. Flurandrenolide: listed by MetaLinksDB; metabolite binding; score 346
31. Fluticasone propionate: listed by MetaLinksDB; metabolite binding; score 385
32. Isoursodeoxycholic acid: listed by MetaLinksDB; metabolite binding; score 393
33. Liothyronine: listed by MetaLinksDB; metabolite binding; score 335
34. Lithocholic acid: listed by MetaLinksDB; metabolite binding; score 518
35. Methyltestosterone: listed by MetaLinksDB; metabolite binding; score 352
36. Mifepristone: listed by MetaLinksDB; metabolite binding; score 509
37. Nandrolone: listed by MetaLinksDB; metabolite binding; score 363
38. Norethindrone: listed by MetaLinksDB; metabolite binding; score 446
39. Oleic acid: listed by MetaLinksDB; metabolite binding; score 566
40. PA(16:0/16:0): listed by MetaLinksDB; metabolite binding; score 620
41. Prednisolone: listed by MetaLinksDB; metabolite binding; score 306
42. Progesterone: listed by MetaLinksDB; metabolite binding; score 441
43. Retinal: listed by MEBOCOST; metabolite nuclear receptor
44. Spironolactone: listed by MetaLinksDB; metabolite binding; score 227
45. Stanozolol: listed by MetaLinksDB; metabolite binding; score 301
46. Tazarotene: listed by MetaLinksDB; metabolite binding; score 800; metabolite activation
47. Testosterone: listed by MetaLinksDB; metabolite binding; score 369
48. Testosterone Propionate: listed by MetaLinksDB; metabolite binding; score 310